iSFxv_1172: tRNA Charging
Organism: Shigella flexneri 2002017
22 reactions and 23 genes.

1. Alanyl-tRNA synthetase, EC 6.1.1.7
   L-Alanine + ATP + TRNA(Ala) -> L-Alanyl-tRNA(Ala) + AMP + Diphosphate  (cytosol)
   Genes: alaS [SFxv_2985]

2. Arginyl-tRNA synthetase, EC 6.1.1.19
   L-Arginine + ATP + TRNA(Arg) -> AMP + L-Arginyl-tRNA(Arg) + Diphosphate  (cytosol)
   Genes: argS [SFxv_2141]

3. Asparaginyl-tRNA synthetase, EC 6.1.1.22
   L-Asparagine + ATP + TRNA Asn -> AMP + L-Asparaginyl-tRNA(Asn) + Diphosphate  (cytosol)
   Genes: asnS [SFxv_1002]

4. Aspartyl-tRNA synthetase, EC 6.1.1.12, 6.1.1.23
   L-Aspartate + ATP + TRNA(Asp) -> AMP + L-Aspartyl-tRNA(Asp) + Diphosphate  (cytosol)
   Genes: aspS [SFxv_2100]

5. Cysteinyl-tRNA synthetase, EC 6.1.1.16, 6.1.1.15
   ATP + L-Cysteine + TRNA(Cys) -> AMP + L-Cysteinyl-tRNA(Cys) + Diphosphate  (cytosol)
   Genes: cysS [SFxv_0504]

6. Glutaminyl-tRNA synthetase, EC 6.1.1.18
   ATP + L-Glutamine + TRNA(Gln) -> AMP + L-Glutaminyl-tRNA(Gln) + Diphosphate  (cytosol)
   Genes: glnS [SFxv_0678]

7. Glycyl-tRNA synthetase, EC 6.1.1.14
   ATP + Glycine + TRNA(Gly) -> AMP + Glycyl-tRNA(Gly) + Diphosphate  (cytosol)
   Genes: glyS [SFxv_3926] and glyQ [SFxv_3927]

8. Histidyl-tRNA synthetase, EC 6.1.1.21
   ATP + L-Histidine + TRNA(His) -> AMP + L-Histidyl-tRNA(His) + Diphosphate  (cytosol)
   Genes: hisS [SFxv_2815]

9. Isoleucyl-tRNA synthetase, EC 6.1.1.5
   ATP + L-Isoleucine + TRNA(Ile) -> AMP + L-Isoleucyl-tRNA(Ile) + Diphosphate  (cytosol)
   Genes: ileS [SFxv_0024]

10. Leucyl-tRNA synthetase, EC 6.1.1.4
   ATP + L-Leucine + TRNA(Leu) -> AMP + L-Leucyl-tRNA(Leu) + Diphosphate  (cytosol)
   Genes: leuS [SFxv_0706]

11. Lysyl-tRNA synthetase, EC 6.1.1.6
   ATP + L-Lysine + TRNA(Lys) -> AMP + L-Lysine-tRNA (Lys) + Diphosphate  (cytosol)
   Genes: lysS [SFxv_3154]

12. Methionyl-tRNA synthetase, EC 6.1.1.10
   ATP + L-Methionine + TRNA(Met) -> AMP + L-Methionyl-tRNA (Met) + Diphosphate  (cytosol)
   Genes: metG [SFxv_2406]

13. Methionyl-tRNA formyltransferase, EC 2.1.2.9
   10-Formyltetrahydrofolate + L-Methionyl-tRNA (Met) -> N-Formylmethionyl-tRNA + H+ + 5,6,7,8-Tetrahydrofolate  (cytosol)
   Genes: fmt [SFxv_3635]

14. Phenylalanyl-tRNA synthetase, EC 6.1.1.20
   ATP + L-Phenylalanine + TRNA(Phe) -> AMP + L-Phenylalanyl-tRNA(Phe) + Diphosphate  (cytosol)
   Genes: pheT [SFxv_1701] and pheS [SFxv_1700]

15. Prolyl-tRNA synthetase, EC 6.1.1.15
   ATP + L-Proline + TRNA(Pro) -> AMP + Diphosphate + L-Prolyl-tRNA(Pro)  (cytosol)
   Genes: proS [SFxv_0195]

16. Seryl-tRNA synthetase, EC 6.1.1.11
   ATP + L-Serine + TRNA(Ser) -> AMP + Diphosphate + L-Seryl-tRNA(Ser)  (cytosol)
   Genes: serS [SFxv_0922]

17. Seryl-tRNA synthetase (selenocystein), EC 6.1.1.11
   ATP + L-Serine + TRNA(SeCys) -> AMP + Diphosphate + L-Seryl-tRNA(Sec)  (cytosol)
   Genes: serS [SFxv_0922]

18. Selenocysteine synthase, EC 2.9.1.1
   Selenophosphate + L-Seryl-tRNA(Sec) -> H+ + Phosphate + L-Selenocysteinyl-tRNA(Sec)  (cytosol)
   Genes: selA [SFxv_3955]

19. Threonyl-tRNA synthetase, EC 6.1.1.3
   ATP + L-Threonine + TRNA(Thr) -> AMP + Diphosphate + L-Threonyl-tRNA(Thr)  (cytosol)
   Genes: thrS [SFxv_1696]

20. Tyrosyl-tRNA synthetase, EC 6.1.1.1
   ATP + TRNA(Tyr) + L-Tyrosine -> AMP + Diphosphate + L-Tyrosyl-tRNA(Tyr)  (cytosol)
   Genes: tyrS [SFxv_1864]

21. Tryptophanyl-tRNA synthetase, EC 6.1.1.2
   ATP + TRNA(Trp) + L-Tryptophan -> AMP + Diphosphate + L-Tryptophanyl-tRNA(Trp)  (cytosol)
   Genes: trpS [SFxv_3713]

22. Valyl-tRNA synthetase, EC 6.1.1.9
   ATP + TRNA(Val) + L-Valine -> AMP + Diphosphate + L-Valyl-tRNA(Val)  (cytosol)
   Genes: valS [SFxv_4614]